Metabolites and enzymes that are reportedly changed in ME/CFS
Infection Elicited Autoimmunity and Myalgic Encephalomyelitis/Chronic Fatigue Syndrome: An Explanatory Model. Jonas Blomberg, et al. Front Immunol. 2018;9:229. PMC5818468, F3

Metabolites and enzymes that are reportedly changed in ME/CFS. Molecules localized in energy metabolic organelles (peroxisome and mitochondrion), and the whole cell, are shown in pink if increased in abundance and green if decreased in abundance. Changes may sometimes be visible only after exercise. The blue “X” indicates a metabolic block implicated in ME/CFS (). Normally functioning mitochondria convert oxygen to water through the respiratory chain. If the aerobic energy production is impaired, some oxygen can be converted to hydrogen peroxide and reactive oxygen species (ROS). PPP is the pentose phosphate pathway, an alternative pathway for energy production from carbohydrates. It produces the antioxidant NADPH. Together with glutathione, a product of one-carbon metabolism, NADPH controls ROS accumulation (“Redox ctrl”). A panel including some of the marked molecules may be useful as biomarker for ME/CFS.

Possible Homo sapiens genes, matched automatically to the figure's text: H1-0, H1-1, H1-2, H1-3, H1-4, H1-5, H1-6, H1-7, H1-8, H1-10, H2AB1, H2AJ, H2AZ2, H2AX, MACROH2A1, MACROH2A2, H2AZ1, H2AC1, H2AC6, H2AC7, H2AC12, H2AC14, H2AC21, H2AC20, H2AC25, H2BC1, H2BC3, H2BC5, H2BC9, H2BC11, H2BC12, H2BC13, H2BC14, H2BC15, H2BC17, H2BC18, H2BC19P, H2BC20P, H2BC21, H2BC26, H2BC12L, H2BW2, H2BW1, H3-4, H3-5, H4C7, ACY1, CTRL, CALCR, SLC31A1, CCDC174, DECR1, ATP8A2, ATP5F1A, ATP5F1B, ATP5F1C, ATP5F1D, ATP5F1E, ATP5MK, ATP5ME, ATP5MF, ATP5MG, ATP5MJ, ATP5PB, ATP5PD, ATP5PF, ATP5PO, ATP5IF1, ATP5MC1, ATP5MC2, ATP5MC3, MTG1
